BioModels BIOMD0000000102: Legewie2006_apoptosis_WT

Organism: cellular organisms
Publication: PMID 16978046
Annotated as: KEGG hsa04210, GO:0006915

The model reproduces active Caspase-3 time profile corresponding to the total Apaf-1 value of 20 nM as depicted in Fig 2-A . The model was successfully tested on MathSBML.

Compartments: Cytosol (size 1) GO:0005829

Species
- APAF-1: symbol A; initial 20; UniProt O14727 APAF1
- Caspase 9: symbol C9; initial 20; UniProt P55211 CASP9
- Caspase 9-XIAP complex: symbol C9X; initial 0; UniProt P55211 CASP9; UniProt P98170 XIAP
- XIAP: symbol X; initial 40; UniProt P98170 XIAP
- APAF-1-Caspase 9-XIAP complex: symbol AC9X; initial 0; UniProt O14727 APAF1; UniProt P55211 CASP9; UniProt P98170 XIAP
- APAF-1-Caspase 9 complex: symbol AC9; initial 0; UniProt O14727 APAF1; UniProt P55211 CASP9
- Caspase 3: symbol C3; initial 200; UniProt P42574 CASP3
- Caspase 3 cleaved: symbol C3_star; initial 0; UniProt P42574 CASP3
- Caspase 3 cleaved - XIAP complex: symbol C3_starX; initial 0; UniProt P42574 CASP3; UniProt P98170 XIAP
- Caspase 9 cleaved-XIAP complex: symbol C9_starX; initial 0; UniProt P55211 CASP9; UniProt P98170 XIAP
- Caspase 9 cleaved: symbol C9_star; initial 0; UniProt P55211 CASP9
- APAF-1-Caspase 9 cleaved complex: symbol AC9_star; initial 0; UniProt O14727 APAF1; UniProt P55211 CASP9
- Apaf-1-Caspase 9 cleaved -XIAP complex: symbol AC9_starX; initial 0; UniProt O14727 APAF1; UniProt P55211 CASP9; UniProt P98170 XIAP

Reactions
1. Caspase 9 / Apaf-1 binding: APAF-1 + Caspase 9 <=> APAF-1-Caspase 9 complex
   rate = cytosol * (k1 * A * C9 - kb1 * AC9)
   GO:0005515
2. Caspase 3 cleavage by Caspase 9: Caspase 3 + Caspase 9 => Caspase 3 cleaved + Caspase 9
   rate = cytosol * k2 * C3 * C9
   GO:0006919, GO:0030693, EC 3.4.22.62
3. Caspase 3 cleavage by Caspase 9-Apaf-1: Caspase 3 + APAF-1-Caspase 9 complex => Caspase 3 cleaved + APAF-1-Caspase 9 complex
   rate = cytosol * k3 * C3 * AC9
   GO:0006919
4. Caspase 9 Xiap binding: Caspase 9 + XIAP <=> Caspase 9-XIAP complex
   rate = cytosol * (k9 * C9 * X - k9b * C9X)
   GO:0043027, GO:0005515
5. Caspase 9-Apaf-1 Xiap binding: APAF-1-Caspase 9 complex + XIAP <=> APAF-1-Caspase 9-XIAP complex
   rate = cytosol * (k10 * AC9 * X - k10b * AC9X)
   GO:0005515, GO:0043027
6. Caspase 9-Xiap Apaf-1 binding: Caspase 9-XIAP complex + APAF-1 <=> APAF-1-Caspase 9-XIAP complex
   rate = cytosol * (k13 * C9X * A - k13b * AC9X)
   GO:0005515
7. cleaved Caspase 3-Xiap binding: Caspase 3 cleaved + XIAP <=> Caspase 3 cleaved - XIAP complex
   rate = cytosol * (k15 * C3_star * X - k15b * C3_starX)
   GO:0005515, GO:0043027
8. Caspase 9 cleavage by cleaved caspase 3: Caspase 9 + Caspase 3 cleaved => Caspase 9 cleaved + Caspase 3 cleaved
   rate = cytosol * k4 * C9 * C3_star
   EC 3.4.22.56, GO:0030693
9. Caspase 9 cleavage by cleaved caspase 3 when Apaf-1 is bound: APAF-1-Caspase 9 complex + Caspase 3 cleaved => APAF-1-Caspase 9 cleaved complex + Caspase 3 cleaved
   rate = cytosol * k5 * AC9 * C3_star
   EC 3.4.22.56, GO:0030693
10. cleaved Caspase 9 Apaf-1 binding: Caspase 9 cleaved + APAF-1 <=> APAF-1-Caspase 9 cleaved complex
   rate = cytosol * (k8 * C9_star * A - k8b * AC9_star)
   GO:0005515
11. cleaved Caspase 9 XIAP binding: Caspase 9 cleaved + XIAP <=> Caspase 9 cleaved-XIAP complex
   rate = cytosol * (k11 * C9_star * X - k11b * C9_starX)
   GO:0005515, GO:0043027
12. cleaved Caspase 9-Apaf-1 XIAP binding: APAF-1-Caspase 9 cleaved complex + XIAP <=> Apaf-1-Caspase 9 cleaved -XIAP complex
   rate = cytosol * (k12 * AC9_star * X - k12b * AC9_starX)
   GO:0005515, GO:0043027
13. cleaved Caspase 9-Xiap Apaf-1 binding: Caspase 9 cleaved-XIAP complex + APAF-1 <=> Apaf-1-Caspase 9 cleaved -XIAP complex
   rate = cytosol * (k14 * C9_starX * A - k14b * AC9_starX)
   GO:0005515
14. Caspase 3 cleavage by cleaved Caspase 9: Caspase 3 + Caspase 9 cleaved => Caspase 3 cleaved + Caspase 9 cleaved
   rate = cytosol * k6 * C3 * C9_star
   EC 3.4.22.62, GO:0030693
15. Caspase 3 cleavage by cleaved Caspase 9 - Apaf-1: Caspase 3 + APAF-1-Caspase 9 cleaved complex => Caspase 3 cleaved + APAF-1-Caspase 9 cleaved complex
   rate = cytosol * k7 * C3 * AC9_star
   EC 3.4.22.62, GO:0030693
16. Apaf-1 turnover: (nothing) => APAF-1
   rate = cytosol * (k16prod - k16 * A)
   GO:0044257
17. Caspase 9 turnover: (nothing) => Caspase 9
   rate = cytosol * (k17prod - k17 * C9)
   GO:0044257
18. Xiap turnover: (nothing) => XIAP
   rate = cytosol * (k18prod - k18 * X)
   GO:0044257
19. Caspase 9-Xiap degradation: Caspase 9-XIAP complex => (nothing)
   rate = cytosol * k19 * C9X
   GO:0044257
20. Apaf-1-Caspase 9-Xiap degradation: APAF-1-Caspase 9-XIAP complex => (nothing)
   rate = cytosol * k20 * AC9X
   GO:0044257
21. Apaf-1-Caspase 9 degradation: APAF-1-Caspase 9 complex => (nothing)
   rate = cytosol * k21 * AC9
   GO:0044257
22. Caspase 3 turnover: (nothing) => Caspase 3
   rate = cytosol * (k22prod - k22 * C3)
   GO:0044257
23. Caspase 3 cleaved degradation: Caspase 3 cleaved => (nothing)
   rate = cytosol * k23 * C3_star
   GO:0044257
24. Caspase 3 cleaved-Xiap degradation: Caspase 3 cleaved - XIAP complex => (nothing)
   rate = cytosol * k24 * C3_starX
   GO:0044257
25. Caspase 9 cleaved-Xiap degradation: Caspase 9 cleaved-XIAP complex => (nothing)
   rate = cytosol * k25 * C9_starX
   GO:0044257
26. Caspase 9 cleaved degradation: Caspase 9 cleaved => (nothing)
   rate = cytosol * k26 * C9_star
   GO:0044257
27. Apaf-1 Caspase 9 cleaved degradation: APAF-1-Caspase 9 cleaved complex => (nothing)
   rate = cytosol * k27 * AC9_star
   GO:0044257
28. Apaf-1 Caspase 9 cleaved-Xiap degradation: Apaf-1-Caspase 9 cleaved -XIAP complex => (nothing)
   rate = cytosol * k28 * AC9_starX
   GO:0044257

Parameters
k1 = 0.002 per nM per sec; kb1 = 0.1 sec inverse; k2 = 5e-06 per nM per sec; k3 = 0.00035 per nM per sec; k4 = 0.0002 per nM per sec; k5 = 0.0002 per nM per sec; k6 = 5e-05 per nM per sec; k7 = 0.0035 per nM per sec; k8 = 0.002 per nM per sec; k8b = 0.1 sec inverse; k9 = 0.001 per nM per sec; k9b = 0.001 sec inverse
k10 = 0.001 per nM per sec; k10b = 0.001 sec inverse; k11 = 0.001 per nM per sec; k11b = 0.001 sec inverse; k12 = 0.001 per nM per sec; k12b = 0.001 sec inverse; k13 = 0.002 per nM per sec; k13b = 0.1 sec inverse; k14 = 0.002 per nM per sec; k14b = 0.1 sec inverse; k15 = 0.003 per nM per sec; k15b = 0.001 sec inverse
k16 = 0.001 sec inverse; k16prod = 0.02 nM per sec; k17 = 0.001 sec inverse; k17prod = 0.02 nM per sec; k18 = 0.001 sec inverse; k18prod = 0.04 nM per sec; k19 = 0.001 sec inverse; k20 = 0.001 sec inverse; k21 = 0.001 sec inverse; k22 = 0.001 sec inverse; k22prod = 0.2 nM per sec; k23 = 0.001 sec inverse
k24 = 0.001 sec inverse; k25 = 0.001 sec inverse; k26 = 0.001 sec inverse; k27 = 0.001 sec inverse; k28 = 0.001 sec inverse